MNXR202641: reaction in the MetaNetX namespace

Reaction: [N-acetyl-alpha-D-neuraminosyl-(2->8)](n) (MNXM1088892) + CMP-N-acetyl-beta-neuraminate (MNXM1103953) = CMP (MNXM1103302) + [N-acetyl-alpha-D-neuraminosyl-(2->8)](n+1) (MNXM1560860)
Not balanced or not checked.
Compounds:
- [N-acetyl-alpha-D-neuraminosyl-(2->8)](n) (MNXM1088892; rheaP:14315)
- CMP-N-acetyl-beta-neuraminate (MNXM1103953; chebi:57812), C20H29N4O16P, charge -2, SMILES CC(=O)N[C@H]1[C@H]([C@H](O)[C@H](O)CO)O[C@](OP(=O)([O-])OC[C@H]2O[C@@H](N3C=CC(N)=NC3=O)[C@H](O)[C@@H]2O)(C(=O)[O-])C[C@@H]1O
- CMP (MNXM1103302; chebi:60377), C9H12N3O8P, charge -2, SMILES NC1=NC(=O)N([C@@H]2O[C@H](COP(=O)([O-])[O-])[C@@H](O)[C@H]2O)C=C1
- [N-acetyl-alpha-D-neuraminosyl-(2->8)](n+1) (MNXM1560860; rheaP:18878)

The same reaction in each source database:
- Rhea 77367: [N-acetyl-alpha-D-neuraminosyl-(2->8)](n) + CMP-N-acetyl-beta-neuraminate = [N-acetyl-alpha-D-neuraminosyl-(2->8)](n+1) + CMP + H(+)
